Pathway figure: HCV apoptotic signaling pathways
Paper: Molecular mechanisms of hepatic apoptosis. K Wang. Cell Death Dis. 2014 Jan;5(1):e996. PMC4040708, F1
Candidate Mus musculus genes, from OCR of the figure and alias matching: Fasl, Fadd, Fas, Bax

Caption: Model of HCV apoptotic signaling pathways. HCV induces infected hepatocytes to apoptosis. Death receptor-mediated extrinsic pathway is enforced by mitochondrial amplification loop. Oxidative and ER stress with apoptosis are also shown, which reflect a potential interaction between the host cell response and apoptosis. Stress pathways are converged at the nucleus and low levels of NF-κB and BCL-xL sensitize hepatocytes to apoptosis. Lines with arrows denote an activating reaction; red lines ending in perpendicular lines denote inhibition of the reaction
